MoCo biosynthetic pathway in M
bis-Molybdopterin Guanine Dinucleotide Is Required for Persistence of Mycobacterium tuberculosis in Guinea Pigs. Monique J. Williams, et al. Infect Immun. 2015 Feb;83(2):544-550. PMC4294236, F1

MoCo biosynthetic pathway in M. tuberculosis (adapted from reference ). MoCo biosynthesis occurs through a highly conserved, four-step pathway. Further modifications of MoCo give rise to alternative forms of the cofactor. A notable feature of this pathway is the multiplicity of homologues involved in the first two steps of the pathway. Genes identified as essential in forward genetic screens are underlined. Parentheses denote genes with weak homology. The moaX gene is reflected twice, since it contains both moaD- and moaE-like domains.

Candidate Homo sapiens genes, from OCR of the figure and alias matching: MTG1, MOG, DOCK3, SMARCA2, BAG3, MUC1, MLYCD
